Subunit: IL17RB
Organism: Homo sapiens

Complexes listed under this subunit:
- IL25 x2, IL17RB x2 [PDB, hu.MAP3; PDB:7uwk, PDB:7uwj]